Endothelin, gonadotropin-releasing hormone receptor and opioid prodynorphin pathways (merged in the source)
Source: PANTHER, through Pathway Commons. Organism: Homo sapiens.
The pairs below are inferred automatically from reactions and complexes. Any citations are for those, not for the pair itself.

Relations between its molecules:
- 3',5'-cyclic GMP affects PRKG1, PRKG2.
- nitric oxide affects GUCY1A1, GUCY1A2, GUCY1B1.
- 1D-myo-inositol 1,4,5-trisphosphate affects ITPR1 [PMID 13678960, 15343367, 33408296]; ITPR2; ITPR3 [PMID 13678960, 15343367].
- 3',5'-cyclic AMP affects PRKACA [PMID 17369818, 18784251, 18799465]; PRKACB, PRKAR1A, PRKAR1B [PMID 17369818, 18784251]; PRKACG, PRKAR2A, PRKAR2B.
- diglyceride affects PRKCA, PRKCB, PRKCG, PRKCH, PRKCI, PRKCZ [PMID 13678960]; PRKCD [PMID 11399424, 11749377, 13678960, 16216232, 16678913]; PRKCE [PMID 11749377, 13678960, 16678913]; PRKCQ [PMID 13678960, 15221855, 15343367].
- calcium(2+) affects PLA2G4A, PRKCA, PRKCB, PRKCD, PRKCE, PRKCG, PRKCH, PRKCI, PRKCQ, PRKCZ.
- GTP(4-) affects ADCY2, ADCY7.
- Each of ADCY1, ADCY10, ADCY2, ADCY4, ADCY5, ADCY6, ADCY7, ADCY8, ADCY9 changes the state of PRKACA, PRKACB, PRKACG [PMID 1677768, 2001286, 2114169, 3104109, 6328915, 7589461 and 20 more]; PRKX.
- ADCY3 changes the state of PRKACA, PRKACB, PRKACG [PMID 1677768, 2001286, 2114169, 3104109, 6328915, 7589461 and 21 more]; PRKX.
- ARAF changes the state of MAP2K1 [PMID 7565670, 7565795, 7731720, 7731726, 7929275, 7935411 and 144 more]; MAP2K2 [PMID 7565670, 7565795, 7731720, 7929275, 7935411, 8051079 and 39 more].
- Each of EDN1, EDN2, EDNRA, EDNRB changes the state of GNA11, GNA14, GNAQ.
- Each of GNA11, GNA14, GNAQ changes the state of PLCB1, PLCB3 [PMID 1328213, 8316840, 9115251, 12039967]; PLCB2 [PMID 1328213, 8316840, 9115251, 10766244, 10779527, 12039967 and 2 more]; PLCB4.
- Each of GNAI1, GNAI2, GNAI3, GNAO1 changes the state of ADCY2, ADCY7 [PMID 2551506, 7476905, 11040035].
- Each of GNAL, GNAS changes the state of ADCY10; ADCY1, ADCY2, ADCY3, ADCY4, ADCY5, ADCY6, ADCY7, ADCY8, ADCY9 [PMID 1319997, 10578131].
- Each of GNB1, GNB2, GNB3, GNB4, GNB5, GNG10, GNG12, GNG2, GNG3, GNG4, GNG5, GNG7, GNG8, GNGT2 changes the state of ADCY2, ADCY7.
- Each of GUCY1A1, GUCY1A2, GUCY1B1 changes the state of PRKG1, PRKG2 [PMID 1356371, 7777544, 7983048, 9119368, 10037746, 10209042 and 4 more].
- MAP2K1 changes the state of MAPK1 [PMID 1330321, 1381507, 3287375, 7559390, 7651428, 7898932 and 983 more]; MAPK3 [PMID 1330321, 1381507, 1835084, 3287375, 7535768, 7559390 and 1109 more].
- MAP2K2 changes the state of MAPK1 [PMID 1330321, 1381507, 3287375, 7559390, 7651428, 7898932 and 154 more]; MAPK3 [PMID 1330321, 1381507, 1835084, 3287375, 7535768, 7559390 and 1099 more].
- MAPK1 changes the state of PLA2G4A [PMID 7766652, 8381049, 8636128, 9468497, 11737068, 12370087 and 14 more].
- MAPK3 changes the state of PLA2G4A.
- NOS3 changes the state of GUCY1A1, GUCY1B1 [PMID 7526779, 8782602, 9173876, 10956627, 11463332, 11740345 and 20 more]; GUCY1A2 [PMID 7526779, 8782602, 9173876, 11463332, 15172174, 15467163 and 3 more].
- Each of PLCB1, PLCB2, PLCB3 changes the state of PRKCA [PMID 1319997, 1333955, 1374290, 1376928, 1599430, 1644792 and 68 more]; PRKCB [PMID 1319997, 1333955, 1374290, 1376928, 1599430, 1644792 and 60 more]; PRKCD [PMID 1319997, 1333955, 1374290, 1376928, 1599430, 1644792 and 69 more]; PRKCE [PMID 1319997, 1333955, 1374290, 1376928, 1599430, 1644792 and 60 more]; PRKCG [PMID 1319997, 1333955, 1374290, 1376928, 1599430, 1644792 and 51 more]; PRKCH [PMID 1319997, 1333955, 1374290, 1376928, 1599430, 1644792 and 48 more]; PRKCI, PRKD1, PRKD2, PRKD3; PRKCQ [PMID 1319997, 1333955, 1374290, 1376928, 1599430, 1644792 and 62 more]; PRKCZ [PMID 7612269, 8034732, 11048639, 11118617, 11395409, 16861033].
- PLCB4 changes the state of PRKCA [PMID 1333955, 1644792, 2550068, 2841328, 7612269, 7890667 and 26 more]; PRKCB [PMID 1333955, 1644792, 2550068, 2841328, 7612269, 7890667 and 24 more]; PRKCD [PMID 1333955, 1644792, 2550068, 2841328, 7499357, 7612269 and 29 more]; PRKCE [PMID 1333955, 1644792, 2550068, 2841328, 7612269, 7890667 and 20 more]; PRKCG [PMID 1333955, 1644792, 2550068, 2841328, 7890667, 8407970 and 15 more]; PRKCH [PMID 1333955, 1644792, 2550068, 2841328, 7890667, 8407970 and 14 more]; PRKCI, PRKD1, PRKD2, PRKD3; PRKCQ [PMID 1333955, 1644792, 2550068, 2841328, 7612269, 7890667 and 22 more]; PRKCZ [PMID 7612269, 8034732, 11048639, 11118617, 11395409, 16861033].
- Each of PLCD1, PLCE1, PLCZ1 changes the state of PRKCA [PMID 1333955, 1644792, 2550068, 2841328, 7890667, 8407970 and 21 more]; PRKCB [PMID 1333955, 1644792, 2550068, 2841328, 7890667, 8387275 and 19 more]; PRKCD, PRKCE, PRKCH, PRKCQ [PMID 1333955, 1644792, 2550068, 2841328, 7890667, 8407970 and 14 more]; PRKCG [PMID 1333955, 1644792, 2550068, 2841328, 7890667, 8407970 and 15 more]; PRKCI, PRKCZ, PRKD1, PRKD2, PRKD3.
- Each of PLCD4, PLCL1 changes the state of PRKCA, PRKCB, PRKCD, PRKCE, PRKCG, PRKCH, PRKCI, PRKCQ, PRKCZ, PRKD1, PRKD2, PRKD3.
- PLCG1 changes the state of PRKCA [PMID 1319997, 1333955, 1644792, 1708307, 2550068, 2558572 and 62 more]; PRKCB [PMID 1319997, 1333955, 1644792, 1708307, 2550068, 2558572 and 54 more]; PRKCD [PMID 1319997, 1333955, 1644792, 1708307, 2550068, 2558572 and 63 more]; PRKCE [PMID 1319997, 1333955, 1644792, 1708307, 2550068, 2558572 and 54 more]; PRKCG [PMID 1319997, 1333955, 1644792, 1708307, 2550068, 2558572 and 45 more]; PRKCH [PMID 1319997, 1333955, 1644792, 1708307, 2550068, 2558572 and 42 more]; PRKCI, PRKD1, PRKD2, PRKD3; PRKCQ [PMID 1319997, 1333955, 1644792, 1708307, 2550068, 2558572 and 56 more]; PRKCZ [PMID 7612269, 8034732, 11048639, 11118617, 11395409, 16861033].
- PLCG2 changes the state of PRKCA [PMID 1319997, 1333955, 1334462, 1374290, 1376928, 1599430 and 71 more]; PRKCB [PMID 1319997, 1333955, 1334462, 1374290, 1376928, 1599430 and 63 more]; PRKCD [PMID 1319997, 1333955, 1334462, 1374290, 1376928, 1599430 and 72 more]; PRKCE [PMID 1319997, 1333955, 1334462, 1374290, 1376928, 1599430 and 63 more]; PRKCG [PMID 1319997, 1333955, 1374290, 1376928, 1599430, 1644792 and 51 more]; PRKCH [PMID 1319997, 1333955, 1374290, 1376928, 1599430, 1644792 and 48 more]; PRKCI, PRKD1, PRKD2, PRKD3; PRKCQ [PMID 1319997, 1333955, 1334462, 1374290, 1376928, 1599430 and 65 more]; PRKCZ [PMID 1334462, 2196173, 7612269, 8034732, 11048639, 11118617 and 3 more].
- PRKCA changes the state of ARAF [PMID 8321321, 10341237, 10707049]; RAF1 [PMID 1386920, 7935389, 8321321, 8349614, 8637718, 10341237 and 29 more].
- PRKCB changes the state of ARAF [PMID 8321321, 10341237, 10707049]; RAF1 [PMID 1386920, 8321321, 10341237, 10707049, 11032808, 11237210 and 4 more].
- PRKCD changes the state of ARAF [PMID 8321321, 10341237, 10707049, 16216232]; RAF1 [PMID 7925272, 7997267, 8321321, 9032297, 9148935, 9447970 and 10 more].
- Each of PRKCE, PRKCG, PRKCH, PRKCI, PRKCQ changes the state of ARAF [PMID 8321321, 10341237, 10707049]; RAF1 [PMID 8321321, 10341237, 10707049, 11237210, 12843393, 13678960 and 1 more].
- PRKCZ changes the state of ARAF [PMID 8321321, 10341237, 10707049]; RAF1 [PMID 8321321, 10341237, 10707049, 10891480, 11237210, 12551925 and 3 more].
- RAF1 changes the state of MAP2K1 [PMID 1330321, 7565670, 7565795, 7706312, 7731720, 7731726 and 200 more]; MAP2K2 [PMID 7565670, 7565795, 7706312, 7731720, 7760801, 7760835 and 78 more].
- Each of SNAP23, SNAP25, SNAP29, STX3, VAMP1, VAMP2, VAMP3, VAMP8 changes the state of AVP, OXT, PDYN.
- ARAF controls phosphorylation of MAP2K1 [PMID 7731726, 8131746, 8621729, 10206983, 10341237, 11042690 and 109 more]; MAP2K2 [PMID 10341237, 11752597, 12461567, 15082862, 15220003, 15541651 and 4 more].
- MAP2K1 controls phosphorylation of MAPK1 [PMID 1330321, 1381507, 7559390, 7651428, 7898932, 7992057 and 938 more]; MAPK3 [PMID 1330321, 1381507, 1835084, 7535768, 7559390, 7651428 and 1060 more].
- MAP2K2 controls phosphorylation of MAPK1 [PMID 1330321, 1381507, 7559390, 7651428, 7898932, 7992057 and 110 more]; MAPK3 [PMID 1330321, 1381507, 1835084, 7535768, 7559390, 7651428 and 1059 more].
- PRKCA controls phosphorylation of ARAF [PMID 8321321, 10341237, 10707049]; RAF1 [PMID 1386920, 7935389, 8321321, 8349614, 8637718, 10341237 and 25 more].
- PRKCB controls phosphorylation of ARAF [PMID 8321321, 10341237, 10707049]; RAF1 [PMID 1386920, 8321321, 10341237, 10707049, 11032808, 12917261].
- PRKCD controls phosphorylation of ARAF, RAF1 [PMID 8321321, 10341237, 10707049, 16216232].
- Each of PRKCE, PRKCG, PRKCH, PRKCI, PRKCQ, PRKCZ controls phosphorylation of ARAF, RAF1 [PMID 8321321, 10341237, 10707049].
- RAF1 controls phosphorylation of MAP2K1 [PMID 1330321, 7706312, 7731720, 7731726, 7760835, 7898932 and 163 more]; MAP2K2 [PMID 7706312, 7731720, 7760835, 7898932, 8223433, 8607979 and 39 more].
- Each of ITPR1, ITPR2, ITPR3 catalyses a step that precedes the step catalysed by MAPK1, MAPK3.
- PLA2G4A catalyses a step that precedes the step catalysed by PTGS2 [PMID 3346321, 4521806, 4776443, 8228618, 10380910, 21247147 and 1 more].
- arachidonic acid is consumed under control of PTGS2 [PMID 8621535, 9266823, 10718109, 12538810, 18297109, 21857970 and 1 more].
- L-arginine is consumed under control of NOS3 [PMID 10376602, 10376603, 10908731, 11029009, 11029403, 11044445 and 13 more].
- 1-phosphatidyl-1D-myo-inositol 4,5-bisphosphate is consumed under control of PLCB1 [PMID 11672421, 11752597, 15219998, 15343367, 17376402]; PLCB2 [PMID 1644792, 11672421, 11752597, 15219998, 15343367, 17376402]; PLCB3, PLCB4 [PMID 1644792, 2167438, 7607669, 7612006, 7633416, 7789993 and 21 more]; PLCD1 [PMID 1644792, 2167438, 7607669, 7612006, 7633416, 7789993 and 17 more]; PLCD4, PLCE1, PLCL1, PLCZ1 [PMID 1644792, 2167438, 7607669, 7612006, 7633416, 7789993 and 16 more]; PLCG1 [PMID 1644792, 2167438, 7486687, 7607669, 7612006, 7633416 and 27 more]; PLCG2 [PMID 1644792, 2167438, 7607669, 7612006, 7633416, 7789993 and 26 more].
- ATP(4-) is consumed under control of ADCY1, ADCY10, ADCY4, ADCY5, ADCY6, ADCY7, ADCY9 [PMID 1427768, 1677768, 2001286, 2114169, 3104109, 6328915 and 32 more]; ADCY2, ADCY8 [PMID 1677768, 2001286, 2114169, 3104109, 6328915, 7589461 and 19 more]; ADCY3 [PMID 1427768, 1677768, 2001286, 2114169, 3104109, 6328915 and 33 more].
- GTP(4-) is consumed under control of GUCY1A1, GUCY1A2, GUCY1B1 [PMID 1352257, 1356371, 7601467, 7761400, 7777544, 7954658 and 13 more].
- arachidonic acid is used to produce prostaglandin I2.
- L-arginine is used to produce nitric oxide [PMID 10376602, 10376603, 10908731, 11029009, 11029403, 11044445 and 13 more].
- 1-phosphatidyl-1D-myo-inositol 4,5-bisphosphate is used to produce 1D-myo-inositol 1,4,5-trisphosphate [PMID 7486687, 10579907, 11399424, 11672421, 11752597, 13678960 and 5 more]; diglyceride [PMID 1644792, 2167438, 7486687, 7607669, 7612006, 7633416 and 28 more].
- ATP(4-) is used to produce 3',5'-cyclic AMP.
- GTP(4-) is used to produce 3',5'-cyclic GMP [PMID 1356371, 7777544, 7983048, 9119368, 10037746, 19089323].
- Each of ADCY1, ADCY10, ADCY2, ADCY3, ADCY4, ADCY6, ADCY7, ADCY8, ADCY9 controls production of 3',5'-cyclic AMP [PMID 7814360, 12834807, 14734786].
- ADCY5 controls production of 3',5'-cyclic AMP [PMID 7814360, 12834807, 14734786, 15521361].
- GUCY1A1 controls production of 3',5'-cyclic GMP [PMID 1356371, 7777544, 7983048, 9119368, 10037746, 19089323 and 3 more].
- GUCY1A2 controls production of 3',5'-cyclic GMP [PMID 1356371, 7777544, 7983048, 9119368, 10037746, 19089323].
- GUCY1B1 controls production of 3',5'-cyclic GMP [PMID 1356371, 7777544, 7983048, 9119368, 10037746, 19089323 and 1 more].
- NOS3 controls production of nitric oxide [PMID 7515611, 7526779, 7545544, 7558036, 8782602, 9173876 and 42 more].
- PLA2G4A controls production of arachidonic acid.
- Each of PLCB1, PLCB2 controls production of 1D-myo-inositol 1,4,5-trisphosphate [PMID 1319997, 1328213, 1708307, 2558572, 3144974, 7683662 and 35 more]; diglyceride [PMID 7612269, 8034732, 11048639, 11118617, 11395409, 11672421 and 4 more].
- PLCB3 controls production of 1D-myo-inositol 1,4,5-trisphosphate [PMID 1319997, 1328213, 1708307, 2558572, 3144974, 7683662 and 35 more]; diglyceride [PMID 1644792, 2167438, 7607669, 7612006, 7612269, 7633416 and 25 more].
- PLCB4 controls production of 1D-myo-inositol 1,4,5-trisphosphate [PMID 11672421, 11752597, 15219998, 15343367, 17376402]; diglyceride [PMID 1644792, 2167438, 7607669, 7612006, 7612269, 7633416 and 25 more].
- Each of PLCD1, PLCD4, PLCE1, PLCL1, PLCZ1 controls production of 1D-myo-inositol 1,4,5-trisphosphate; diglyceride [PMID 1644792, 2167438, 7607669, 7612006, 7633416, 7789993 and 16 more].
- PLCG1 controls production of 1D-myo-inositol 1,4,5-trisphosphate [PMID 1319997, 1708307, 2558572, 3144974, 7486687, 8050374 and 34 more]; diglyceride [PMID 1644792, 2167438, 7486687, 7607669, 7612006, 7612269 and 31 more].
- PLCG2 controls production of 1D-myo-inositol 1,4,5-trisphosphate [PMID 1319997, 1708307, 2558572, 3144974, 8125934, 8316840 and 28 more]; diglyceride [PMID 1334462, 1644792, 2167438, 2196173, 7607669, 7612006 and 31 more].
- PTGS2 controls production of prostaglandin I2.
- Each of ITPR1, ITPR2, ITPR3 controls transport of the chemical calcium(2+) [PMID 1693919, 11413485, 12471263, 15545263, 16920709, 17429043 and 5 more].
- Found in complexes with one another: GNAI1, OPRK1, PDYN.
- Found in complexes with one another: GNAI2, OPRK1, PDYN.
- Found in complexes with one another: GNAI3, OPRK1, PDYN.
- Found in complexes with one another: GNAO1, OPRK1, PDYN.
- Found in complexes with one another: GNB1, OPRK1, PDYN.
- Found in complexes with one another: GNB2, OPRK1, PDYN.
- Found in complexes with one another: GNB3, OPRK1, PDYN.
- Found in complexes with one another: GNB4, OPRK1, PDYN.
- Found in complexes with one another: GNB5, OPRK1, PDYN.
- Found in complexes with one another: GNG10, OPRK1, PDYN.
- Found in complexes with one another: GNG12, OPRK1, PDYN.
- Found in complexes with one another: GNG2, OPRK1, PDYN.
- Found in complexes with one another: GNG3, OPRK1, PDYN.
- Found in complexes with one another: GNG4, OPRK1, PDYN.
- Found in complexes with one another: GNG5, OPRK1, PDYN.
- Found in complexes with one another: GNG7, OPRK1, PDYN.
- Found in complexes with one another: GNG8, OPRK1, PDYN.
- Found in complexes with one another: GNGT2, OPRK1, PDYN.
- Found in complexes with one another: EDN1, EDNRA [PMID 7509919].
- Found in complexes with one another: EDN2, EDNRA.
- Found in complexes with one another: EDNRA, GNAL.
- Found in complexes with one another: EDNRA, GNAS.
- Found in complexes with one another: EDN1, EDNRB.
- Found in complexes with one another: EDN2, EDNRB.
- Found in complexes with one another: EDNRB, GNAL.
- Found in complexes with one another: EDNRB, GNAS.

Genes (97): ADCY1, ADCY10, ADCY2, ADCY3, ADCY4, ADCY5, ADCY6, ADCY7, ADCY8, ADCY9, ARAF, AVP, EDN1, EDN2, EDNRA, EDNRB, GNA11, GNA14, GNAI1, GNAI2, GNAI3, GNAL, GNAO1, GNAQ, GNAS, GNB1, GNB2, GNB3, GNB4, GNB5, GNG10, GNG12, GNG2, GNG3, GNG4, GNG5, GNG7, GNG8, GNGT2, GUCY1A1, GUCY1A2, GUCY1B1, ITPR1, ITPR2, ITPR3, MAP2K1, MAP2K2, MAPK1, MAPK3, NOS3, OPRK1, OXT, PDYN, PLA2G4A, PLCB1, PLCB2, PLCB3, PLCB4, PLCD1, PLCD4, PLCE1, PLCG1, PLCG2, PLCL1, PLCZ1, PRKACA, PRKACB, PRKACG, PRKAR1A, PRKAR1B, PRKAR2A, PRKAR2B, PRKCA, PRKCB, PRKCD, PRKCE, PRKCG, PRKCH, PRKCI, PRKCQ, PRKCZ, PRKD1, PRKD2, PRKD3, PRKG1, PRKG2, PRKX, PTGS2, RAF1, SNAP23, SNAP25, SNAP29, STX3, VAMP1, VAMP2, VAMP3, VAMP8
Small molecules (12): 1-phosphatidyl-1D-myo-inositol 4,5-bisphosphate; 1D-myo-inositol 1,4,5-trisphosphate; 3',5'-cyclic AMP; 3',5'-cyclic GMP; ATP(4-); GTP(4-); L-arginine; arachidonic acid; calcium(2+); diglyceride; nitric oxide; prostaglandin I2